Pathway figure: Repeatability of cortisol stress response in the European sea bass (Dicentrarchus labrax) and transcription differences between individuals with divergent responses
Paper: Repeatability of cortisol stress response in the European sea bass (Dicentrarchus labrax) and transcription differences between individuals with divergent responses. A. Samaras, et al. Sci Rep. 2016;6:34858. PMC5050510, F4
Text mining of the figure suggests these Homo sapiens genes: FH, F12, PLG, C3, F3, F11, C2, F7, VWF, F8, C4A, F10, F5, F2, PC, A2M, CS, CR2, CPB2, CD9, C9

Caption: Blue and red boxes indicate annotated transcripts expressed in LR and HR fish exclusively.
